Curated chemical-gene interactions, Comparative Toxicogenomics Database (part 3 of 5)
Organism: Homo sapiens

- [perfluorooctane sulfonic acid co-treated with the compound co-treated with perfluoro-n-nonanoic acid co-treated with perfluorohexanesulfonic acid] results in increased expression of POR mRNA (PMID 38117326)
- [the compound co-treated with perfluorooctane sulfonic acid co-treated with perfluorohexanesulfonic acid] results in decreased expression of POU3F1 mRNA (PMID 38603627)
- [bisphenol A co-treated with the compound co-treated with bisphenol S co-treated with perfluorooctane sulfonic acid] results in increased expression of POU5F1 mRNA (PMID 37834465)
- 2-chloro-5-nitrobenzanilide inhibits the reaction [the compound results in increased activity of PPARA protein] (PMID 17047030)
- [MK-886 binds to and results in decreased activity of PPARA protein] which results in decreased susceptibility to the compound (PMID 23978332)
- MK-886 inhibits the reaction [the compound results in increased activity of PPARA protein] (PMID 17047030)
- the compound binds to and results in increased activity of PPARA protein (PMID 16731579)
- the compound inhibits the reaction [PPARD protein results in decreased activity of PPARA protein] (PMID 35370244)
- PPARA affects the susceptibility to the compound (PMID 34252412)
- [PPARA co-treated with the compound] results in increased expression of RXRA mRNA (PMID 19751795)
- PPARA protein affects the reaction [the compound inhibits the reaction [Lipopolysaccharides results in increased secretion of TNF protein]] (PMID 21075133)
- [2-chloro-5-nitrobenzanilide binds to and results in decreased activity of PPARG protein] which results in decreased susceptibility to the compound (PMID 23978332)
- the compound binds to and results in increased activity of PPARG protein (PMID 16731579, 33049310)
- [the compound co-treated with perfluorobutyric acid co-treated with perfluorotetradecanoic acid] results in decreased expression of PPARG protein (PMID 37806615)
- [Plasticizers co-treated with Cosmetics co-treated with Flame Retardants co-treated with the compound co-treated with Phytoestrogens] results in decreased expression of PPM1E mRNA (PMID 33325755)
- [Plasticizers co-treated with Cosmetics co-treated with Flame Retardants co-treated with the compound co-treated with Phytoestrogens] results in decreased expression of PRSS23 mRNA (PMID 33325755)
- [Plasticizers co-treated with Cosmetics co-treated with Flame Retardants co-treated with the compound co-treated with Phytoestrogens] results in decreased expression of PTP4A1 mRNA (PMID 33325755)
- the compound binds to and results in decreased activity of and results in increased expression of PTPN11 protein (PMID 27572461)
- [Plasticizers co-treated with Cosmetics co-treated with Flame Retardants co-treated with the compound co-treated with Phytoestrogens] results in increased expression of PTPRU mRNA (PMID 33325755)
- [the compound co-treated with perfluorooctane sulfonic acid co-treated with perfluorohexanesulfonic acid] results in increased expression of PYY mRNA (PMID 38603627)
- 4-methyl-N1-(3-phenylpropyl)benzene-1,2-diamine inhibits the reaction [the compound affects the localization of RELA protein] (PMID 24960061)
- the compound inhibits the reaction [Lipopolysaccharides results in increased phosphorylation of RELA protein] (PMID 21075133)
- U 0126 inhibits the reaction [the compound affects the localization of RELA protein] (PMID 29753068)
- [the compound co-treated with perfluorooctane sulfonic acid co-treated with perfluorohexanesulfonic acid] results in increased expression of RFPL4A mRNA (PMID 38603627)
- [Plasticizers co-treated with Cosmetics co-treated with Flame Retardants co-treated with the compound co-treated with Phytoestrogens] results in increased expression of RHOBTB2 mRNA (PMID 33325755)
- [Plasticizers co-treated with Cosmetics co-treated with Flame Retardants co-treated with the compound co-treated with Phytoestrogens] results in increased expression of RILPL2 mRNA (PMID 33325755)
- [the compound co-treated with perfluorooctane sulfonic acid co-treated with perfluorohexanesulfonic acid] results in increased expression of RIMBP3C mRNA (PMID 38603627)
- [Plasticizers co-treated with Cosmetics co-treated with Flame Retardants co-treated with the compound co-treated with Phytoestrogens] results in decreased expression of RNASEH2A mRNA (PMID 33325755)
- the compound inhibits the reaction [Calcitriol results in increased expression of S100G mRNA] (PMID 33033332)
- [the compound co-treated with perfluorooctane sulfonic acid co-treated with perfluorohexanesulfonic acid] results in decreased expression of SAP25 mRNA (PMID 38603627)
- [the compound co-treated with perfluorobutyric acid co-treated with perfluorotetradecanoic acid] results in decreased expression of SCD protein (PMID 37806615)
- [the compound co-treated with perfluorooctane sulfonic acid co-treated with perfluorohexanesulfonic acid] results in decreased expression of SCT mRNA (PMID 38603627)
- [Plasticizers co-treated with Cosmetics co-treated with Flame Retardants co-treated with the compound co-treated with Phytoestrogens] results in decreased expression of SDK2 mRNA (PMID 33325755)
- [the compound co-treated with perfluorooctane sulfonic acid co-treated with perfluorohexanesulfonic acid] results in increased expression of SDR9C7 mRNA (PMID 38603627)
- [Plasticizers co-treated with Cosmetics co-treated with Flame Retardants co-treated with the compound co-treated with Phytoestrogens] results in decreased expression of SERPINA3 mRNA (PMID 33325755)
- [Plasticizers co-treated with Cosmetics co-treated with Flame Retardants co-treated with the compound co-treated with Phytoestrogens] results in increased expression of SERPINB1 mRNA (PMID 33325755)
- [Plasticizers co-treated with Cosmetics co-treated with Flame Retardants co-treated with the compound co-treated with Phytoestrogens] results in increased expression of SH3YL1 mRNA (PMID 33325755)
- [Plasticizers co-treated with Cosmetics co-treated with Flame Retardants co-treated with the compound co-treated with Phytoestrogens] results in decreased expression of SHCBP1 mRNA (PMID 33325755)
- [Plasticizers co-treated with Cosmetics co-treated with Flame Retardants co-treated with the compound co-treated with Phytoestrogens] results in decreased expression of SIAH2 mRNA (PMID 33325755)
- [the compound co-treated with perfluorooctane sulfonic acid co-treated with perfluorohexanesulfonic acid] results in increased expression of SIGLEC14 mRNA (PMID 38603627)
- [the compound co-treated with perfluorooctane sulfonic acid co-treated with perfluorohexanesulfonic acid] results in increased expression of SLC17A8 mRNA (PMID 38603627)
- glutaric acid promotes the reaction [SLC22A11 protein results in increased import of the compound] (PMID 20639259)
- p-Aminohippuric Acid promotes the reaction [SLC22A11 protein results in increased import of the compound] (PMID 20639259)
- the compound inhibits the reaction [SLC22A11 protein results in increased import of estrone sulfate] (PMID 20639259)
- the compound inhibits the reaction [SLC22A11 protein results in increased uptake of Thyroxine] (PMID 38761188)
- Probenecid inhibits the reaction [SLC22A11 protein results in increased import of the compound] (PMID 20639259)
- SLC22A11 protein results in increased import of the compound (PMID 20639259)
- SLC22A11 protein results in increased transport of the compound (PMID 36436016)
- Sulfobromophthalein inhibits the reaction [SLC22A11 protein results in increased import of the compound] (PMID 20639259)
- [Chlorine co-treated with the compound] inhibits the reaction [SLC22A12 protein results in increased import of Uric Acid] (PMID 20639259)
- Chlorine inhibits the reaction [SLC22A12 protein results in increased import of the compound] (PMID 20639259)
- SLC22A12 protein results in increased import of the compound (PMID 20639259)
- [the compound co-treated with perfluorooctane sulfonic acid co-treated with perfluorohexanesulfonic acid] results in increased expression of SLC22A2 mRNA (PMID 38603627)
- SLC22A6 protein results in increased uptake of the compound (PMID 39343156)
- SLC22A8 protein results in increased uptake of the compound (PMID 39343156)
- [the compound co-treated with perfluorooctane sulfonic acid co-treated with Dichlorodiphenyl Dichloroethylene co-treated with 2,4,5,2',4',5'-hexachlorobiphenyl co-treated with Hexachlorobenzene] results in decreased expression of SLC2A4 mRNA (PMID 34311058)
- [the compound co-treated with perfluorooctane sulfonic acid co-treated with Dichlorodiphenyl Dichloroethylene co-treated with 2,4,5,2',4',5'-hexachlorobiphenyl co-treated with Hexachlorobenzene] results in decreased expression of SLC2A4 protein (PMID 34311058)
- STF-31 inhibits the reaction [[the compound co-treated with perfluorooctane sulfonic acid co-treated with Dichlorodiphenyl Dichloroethylene co-treated with 2,4,5,2',4',5'-hexachlorobiphenyl co-treated with Hexachlorobenzene] results in decreased expression of SLC2A4 mRNA] (PMID 34311058)
- STF-31 inhibits the reaction [[the compound co-treated with perfluorooctane sulfonic acid co-treated with Dichlorodiphenyl Dichloroethylene co-treated with 2,4,5,2',4',5'-hexachlorobiphenyl co-treated with Hexachlorobenzene] results in decreased expression of SLC2A4 protein] (PMID 34311058)
- [Plasticizers co-treated with Cosmetics co-treated with Flame Retardants co-treated with the compound co-treated with Phytoestrogens] results in increased expression of SLC35C1 mRNA (PMID 33325755)
- [Plasticizers co-treated with Cosmetics co-treated with Flame Retardants co-treated with the compound co-treated with Phytoestrogens] results in increased expression of SLC38A1 mRNA (PMID 33325755)
- [Plasticizers co-treated with Cosmetics co-treated with Flame Retardants co-treated with the compound co-treated with Phytoestrogens] results in decreased expression of SLC3A2 mRNA (PMID 33325755)
- [the compound co-treated with perfluorooctane sulfonic acid co-treated with perfluorohexanesulfonic acid] results in increased expression of SLC5A1 mRNA (PMID 38603627)
- [Plasticizers co-treated with Cosmetics co-treated with Flame Retardants co-treated with the compound co-treated with Phytoestrogens] results in decreased expression of SLC7A5 mRNA (PMID 33325755)
- [the compound co-treated with perfluorooctane sulfonic acid co-treated with perfluorohexanesulfonic acid] results in decreased expression of SMCR2 mRNA (PMID 38603627)
- [the compound co-treated with perfluorooctane sulfonic acid co-treated with perfluorohexanesulfonic acid] results in increased expression of SNORD3A mRNA (PMID 38603627)
- [the compound co-treated with perfluorotetradecanoic acid] results in decreased expression of SQSTM1 mRNA (PMID 37806615)
- [the compound co-treated with perfluorobutyric acid co-treated with perfluorotetradecanoic acid] results in decreased expression of SREBF1 protein (PMID 37806615)
- [the compound co-treated with perfluorooctane sulfonic acid co-treated with perfluorohexanesulfonic acid] results in increased expression of STAR protein (PMID 38603627)
- the compound inhibits the reaction [Progesterone affects the expression of SULT1E1 mRNA] (PMID 31896193)
- Progesterone inhibits the reaction [the compound inhibits the reaction [Progesterone affects the expression of SULT1E1 mRNA]] (PMID 31896193)
- [Plasticizers co-treated with Cosmetics co-treated with Flame Retardants co-treated with the compound co-treated with Phytoestrogens] results in decreased expression of SYTL5 mRNA (PMID 33325755)
- [the compound co-treated with Monocrotophos] results in decreased expression of TAC1 mRNA (PMID 33569802)
- [the compound co-treated with perfluorooctane sulfonic acid co-treated with perfluorohexanesulfonic acid] results in decreased expression of TAS1R1 mRNA (PMID 38603627)
- [Plasticizers co-treated with Cosmetics co-treated with Flame Retardants co-treated with the compound co-treated with Phytoestrogens] results in increased expression of TEN1 mRNA (PMID 33325755)
- [bisphenol S co-treated with the compound] results in increased expression of TET1 mRNA (PMID 37834465)
- [bisphenol A co-treated with bisphenol S co-treated with the compound co-treated with perfluorooctane sulfonic acid] results in increased expression of TET3 mRNA (PMID 37834465)
- [Plasticizers co-treated with Cosmetics co-treated with Flame Retardants co-treated with the compound co-treated with Phytoestrogens] results in decreased expression of TFDP1 mRNA (PMID 33325755)
- the compound promotes the reaction [Estradiol results in increased expression of TFF1 mRNA] (PMID 26234195)
- the compound binds to and results in decreased activity of THRA protein (PMID 33049310)
- [the compound co-treated with perfluorooctane sulfonic acid co-treated with perfluorohexanesulfonic acid] results in decreased expression of TIGIT mRNA (PMID 38603627)
- [Plasticizers co-treated with Cosmetics co-treated with Flame Retardants co-treated with the compound co-treated with Phytoestrogens] results in decreased expression of TIPARP mRNA (PMID 33325755)
- the compound inhibits the reaction [Lipopolysaccharides results in increased expression of TNF mRNA] (PMID 21075133)
- the compound inhibits the reaction [Lipopolysaccharides results in increased secretion of TNF protein] (PMID 21075133)
- [the compound co-treated with perfluorooctane sulfonic acid co-treated with perfluorohexanesulfonic acid] results in decreased expression of TPH2 mRNA (PMID 38603627)
- [the compound co-treated with perfluorooctane sulfonic acid co-treated with perfluorohexanesulfonic acid] results in decreased expression of TREM1 mRNA (PMID 38603627)
- the compound inhibits the reaction [Calcitriol results in increased expression of TRPV6 mRNA] (PMID 33033332)
- [the compound co-treated with perfluorooctane sulfonic acid co-treated with perfluorohexanesulfonic acid] results in decreased expression of TSPO2 mRNA (PMID 38603627)
- the compound affects the reaction [Thyroxine binds to TTR protein] (PMID 27528273)
- the compound inhibits the reaction [Thyroxine binds to TTR protein] (PMID 31077750, 39365753)
- [Plasticizers co-treated with Cosmetics co-treated with Flame Retardants co-treated with the compound co-treated with Phytoestrogens] results in decreased expression of TUBA4A mRNA (PMID 33325755)
- [perfluorooctane sulfonic acid co-treated with the compound co-treated with perfluorohexanesulfonic acid] results in increased expression of UGT1A1 mRNA (PMID 38117326)
- [perfluorooctane sulfonic acid co-treated with the compound co-treated with perfluoro-n-nonanoic acid co-treated with perfluorohexanesulfonic acid] results in decreased expression of UGT1A1 mRNA (PMID 38117326)
- [the compound co-treated with perfluorooctane sulfonic acid co-treated with perfluorohexanesulfonic acid] results in increased expression of UNC13C mRNA (PMID 38603627)
- the compound inhibits the reaction [Calcitriol binds to VDR protein] (PMID 33033332)
- the compound inhibits the reaction [Progesterone affects the expression of WNT11 mRNA] (PMID 31896193)
- Progesterone inhibits the reaction [the compound inhibits the reaction [Progesterone affects the expression of WNT11 mRNA]] (PMID 31896193)
- [the compound co-treated with perfluorooctane sulfonic acid co-treated with perfluorohexanesulfonic acid] results in decreased expression of XKR5 mRNA (PMID 38603627)
- the compound results in increased expression of and results in decreased phosphorylation of YAP1 protein (PMID 35346789)

Effects on cell and tissue processes:
- the compound results in decreased activation of immune response, in Plasma (PMID 32227269)
- the compound results in decreased adaptive immune response, in Plasma (PMID 32227269)
- [Plasticizers co-treated with Cosmetics co-treated with Flame Retardants co-treated with the compound co-treated with Phytoestrogens] affects adenine metabolic process, in MCF-7 Cells (PMID 33325755)
- [[Plasticizers co-treated with Cosmetics co-treated with Flame Retardants co-treated with the compound co-treated with Phytoestrogens] affects adenine metabolic process] which affects the abundance of Adenine, in MCF-7 Cells (PMID 33325755)
- [Plasticizers co-treated with Cosmetics co-treated with Flame Retardants co-treated with the compound co-treated with Phytoestrogens] affects adenosine metabolic process, in MCF-7 Cells (PMID 33325755)
- [[Plasticizers co-treated with Cosmetics co-treated with Flame Retardants co-treated with the compound co-treated with Phytoestrogens] affects adenosine metabolic process] which affects the abundance of 5'-methylthioadenosine, in MCF-7 Cells (PMID 33325755)
- [[Plasticizers co-treated with Cosmetics co-treated with Flame Retardants co-treated with the compound co-treated with Phytoestrogens] affects adenosine metabolic process] which affects the abundance of Adenosine, in MCF-7 Cells (PMID 33325755)
- the compound results in increased adipose tissue development, in Body Regions (PMID 27352404)
- [[Plasticizers co-treated with Cosmetics co-treated with Flame Retardants co-treated with the compound co-treated with Phytoestrogens] affects ADP metabolic process] which affects the abundance of Adenosine Diphosphate, in MCF-7 Cells (PMID 33325755)
- the compound affects alpha-linolenic acid metabolic process, in Serum (PMID 33991873)
- the compound affects alpha-linolenic acid metabolic process, in Fetal Blood (PMID 33991873)
- the compound affects amino acid biosynthetic process, in Neurons, Cell Line, Tumor (PMID 34029635)
- [the compound affects amino acid biosynthetic process] which results in decreased abundance of Kynurenine, in Neurons, Cell Line, Tumor (PMID 34029635)
- [Plasticizers co-treated with Cosmetics co-treated with Flame Retardants co-treated with the compound co-treated with Phytoestrogens] affects AMP metabolic process, in MCF-7 Cells (PMID 33325755)
- [[Plasticizers co-treated with Cosmetics co-treated with Flame Retardants co-treated with the compound co-treated with Phytoestrogens] affects AMP metabolic process] which affects the abundance of Adenosine Monophosphate, in MCF-7 Cells (PMID 33325755)
- the compound results in increased apoptotic DNA fragmentation, in Semen (PMID 31841032)
- [bisphenol A co-treated with methylparaben co-treated with the compound] results in decreased apoptotic process, in Breast, Epithelial Cells, Cell Line (PMID 29846718)
- Carbenoxolone promotes the reaction [the compound results in increased apoptotic process], in Granulosa Cells, Cell Line (PMID 32971237)
- Carbenoxolone promotes the reaction [the compound results in increased apoptotic process], in Granulosa Cells, Cells, Cultured (PMID 32971237)
- the compound results in increased apoptotic process, in Pancreas, Cell Line, Tumor (PMID 33422635)
- the compound results in increased apoptotic process, in Granulosa Cells, Cells, Cultured (PMID 32971237)
- the compound results in increased apoptotic process, in Granulosa Cells, Cell Line (PMID 32971237)
- the compound results in increased apoptotic process, in Liver, Cell Line, Transformed (PMID 35123991)
- the compound results in increased apoptotic process, in Insulin-Secreting Cells, Cell Line, Transformed (PMID 35563431)
- Tretinoin inhibits the reaction [the compound results in increased apoptotic process], in Granulosa Cells, Cell Line (PMID 32971237)
- Tretinoin inhibits the reaction [the compound results in increased apoptotic process], in Granulosa Cells, Cells, Cultured (PMID 32971237)
- the compound affects arachidonic acid metabolic process, in Serum (PMID 33991873)
- [Plasticizers co-treated with Cosmetics co-treated with Flame Retardants co-treated with the compound co-treated with Phytoestrogens] affects aspartate metabolic process, in MCF-7 Cells (PMID 33325755)
- [[Plasticizers co-treated with Cosmetics co-treated with Flame Retardants co-treated with the compound co-treated with Phytoestrogens] affects aspartate metabolic process] which affects the abundance of Aspartic Acid, in MCF-7 Cells (PMID 33325755)
- [[Plasticizers co-treated with Cosmetics co-treated with Flame Retardants co-treated with the compound co-treated with Phytoestrogens] affects aspartate metabolic process] which affects the abundance of N-acetylaspartate, in MCF-7 Cells (PMID 33325755)
- the compound affects ATP metabolic process, in Neurons, Cell Line, Tumor (PMID 34029635)
- [the compound affects ATP metabolic process] which results in decreased abundance of Adenosine, in Neurons, Cell Line, Tumor (PMID 34029635)
- [the compound affects ATP metabolic process] which results in decreased abundance of Niacinamide, in Neurons, Cell Line, Tumor (PMID 34029635)
- [the compound co-treated with perfluorooctane sulfonic acid co-treated with Dichlorodiphenyl Dichloroethylene co-treated with 2,4,5,2',4',5'-hexachlorobiphenyl co-treated with Hexachlorobenzene] affects ATP metabolic process, in Granulosa Cells, Cell Line, Transformed (PMID 34311058)
- [[the compound co-treated with perfluorooctane sulfonic acid co-treated with Dichlorodiphenyl Dichloroethylene co-treated with 2,4,5,2',4',5'-hexachlorobiphenyl co-treated with Hexachlorobenzene] affects ATP metabolic process] which results in increased abundance of Adenosine Triphosphate, in Granulosa Cells, Cell Line, Transformed (PMID 34311058)
- [Plasticizers co-treated with Cosmetics co-treated with Flame Retardants co-treated with the compound co-treated with Phytoestrogens] affects ATP metabolic process, in MCF-7 Cells (PMID 33325755)
- [[Plasticizers co-treated with Cosmetics co-treated with Flame Retardants co-treated with the compound co-treated with Phytoestrogens] affects ATP metabolic process] which affects the abundance of Adenosine Triphosphate, in MCF-7 Cells (PMID 33325755)
- the compound affects behavior (PMID 25567242)
- the compound inhibits the reaction [Vincristine results in decreased beta-tubulin binding], in Blood, Cell Line, Tumor (PMID 36181250)
- the compound affects bile acid biosynthetic process, in Liver, Cell Line, Tumor (PMID 32253466)
- the compound affects bile acid biosynthetic process, in Fetal Blood (PMID 33991873)
- [the compound affects bile acid biosynthetic process] which results in decreased abundance of and results in decreased secretion of Taurochenodeoxycholic Acid, in Liver, Cell Line, Tumor (PMID 32253466)
- [the compound affects bile acid biosynthetic process] which results in decreased secretion of Glycochenodeoxycholic Acid, in Liver, Cell Line, Tumor (PMID 32253466)
- [the compound affects bile acid biosynthetic process] which results in increased abundance of and affects the secretion of Glycocholic Acid, in Liver, Cell Line, Tumor (PMID 32253466)
- [the compound affects bile acid biosynthetic process] which results in increased abundance of and results in increased secretion of Taurocholic Acid, in Liver, Cell Line, Tumor (PMID 32253466)
- [Fluorocarbons results in increased abundance of the compound] which results in decreased bone mineralization, in Femur (PMID 35750749)
- [Fluorocarbons results in increased abundance of the compound] which results in increased bone mineralization, in Femur (PMID 35750749)
- the compound results in decreased bone mineralization, in Femur (PMID 26058082)
- the compound results in decreased bone mineralization, in Pelvic Bones (PMID 34585601)
- the compound results in decreased bone mineralization, in Arm Bones (PMID 34585601)
- the compound results in decreased C-5 methylation of cytosine, in Hep G2 Cells (PMID 32068100)
- the compound promotes the reaction [ALB protein modified form affects calcium ion homeostasis], in Blood, Cell Line, Tumor (PMID 27682001)
- the compound affects carboxylic acid metabolic process, in Neurons, Cell Line, Tumor (PMID 34029635)
- [the compound affects carboxylic acid metabolic process] which results in increased abundance of adipic acid, in Neurons, Cell Line, Tumor (PMID 34029635)
- [Plasticizers co-treated with Cosmetics co-treated with Flame Retardants co-treated with the compound co-treated with Phytoestrogens] affects carnitine metabolic process, in MCF-7 Cells (PMID 33325755)
- [[Plasticizers co-treated with Cosmetics co-treated with Flame Retardants co-treated with the compound co-treated with Phytoestrogens] affects carnitine metabolic process] which affects the abundance of Acetylcarnitine, in MCF-7 Cells (PMID 33325755)
- [[Plasticizers co-treated with Cosmetics co-treated with Flame Retardants co-treated with the compound co-treated with Phytoestrogens] affects carnitine metabolic process] which affects the abundance of butyrylcarnitine, in MCF-7 Cells (PMID 33325755)
- [[Plasticizers co-treated with Cosmetics co-treated with Flame Retardants co-treated with the compound co-treated with Phytoestrogens] affects carnitine metabolic process] which affects the abundance of decanoylcarnitine, in MCF-7 Cells (PMID 33325755)
- [[Plasticizers co-treated with Cosmetics co-treated with Flame Retardants co-treated with the compound co-treated with Phytoestrogens] affects carnitine metabolic process] which affects the abundance of isobutyryl-1-carnitine, in MCF-7 Cells (PMID 33325755)
- [[Plasticizers co-treated with Cosmetics co-treated with Flame Retardants co-treated with the compound co-treated with Phytoestrogens] affects carnitine metabolic process] which affects the abundance of octanoylcarnitine, in MCF-7 Cells (PMID 33325755)
- [[Plasticizers co-treated with Cosmetics co-treated with Flame Retardants co-treated with the compound co-treated with Phytoestrogens] affects carnitine metabolic process] which affects the abundance of Palmitoylcarnitine, in MCF-7 Cells (PMID 33325755)
- [[Plasticizers co-treated with Cosmetics co-treated with Flame Retardants co-treated with the compound co-treated with Phytoestrogens] affects carnitine metabolic process] which affects the abundance of propionylcarnitine, in MCF-7 Cells (PMID 33325755)
- [Plasticizers co-treated with Cosmetics co-treated with Flame Retardants co-treated with the compound co-treated with Phytoestrogens] affects CDP metabolic process, in MCF-7 Cells (PMID 33325755)
- [[Plasticizers co-treated with Cosmetics co-treated with Flame Retardants co-treated with the compound co-treated with Phytoestrogens] affects CDP metabolic process] which affects the abundance of Cytidine Diphosphate, in MCF-7 Cells (PMID 33325755)
- IGF1R protein affects the reaction [[the compound co-treated with perfluorooctane sulfonic acid co-treated with Dichlorodiphenyl Dichloroethylene co-treated with 2,4,5,2',4',5'-hexachlorobiphenyl co-treated with Hexachlorobenzene] results in increased cell chemotaxis], in Ovary, Cell Line, Tumor, Spheroids, Cellular (PMID 33571556)

Compound: perfluorooctanoic acid (MeSH C023036)
